MNXR182227: RXN-13103.c.metaexp.NADP_NADPH

Reaction: H(+) (MNXM1) + furfural (MNXM54039) + NADPH (MNXM738702) = furfuryl alcohol (MNXM54041) + NADP(+) (MNXM5)
Mass and charge balanced.
Compounds:
- H(+) (MNXM1; mnx:PROTON), H, charge 1, SMILES [H+]
- furfural (MNXM54039; chebi:34768), C5H4O2, charge 0, SMILES O=CC1=CC=CO1
- NADPH (MNXM738702; chebi:57783), C21H26N7O17P3, charge -4, SMILES NC(=O)C1=CN([C@@H]2O[C@H](COP(=O)([O-])OP(=O)([O-])OC[C@H]3O[C@@H](N4C=NC5=C4N=CN=C5N)[C@H](OP(=O)([O-])[O-])[C@@H]3O)[C@@H](O)[C@H]2O)C=CC1
- furfuryl alcohol (MNXM54041; chebi:207496), C5H6O2, charge 0, SMILES OCC1=CC=CO1
- NADP(+) (MNXM5; chebi:58349), C21H25N7O17P3, charge -3, SMILES NC(=O)C1=CC=C[N+]([C@@H]2O[C@H](COP(=O)([O-])OP(=O)([O-])OC[C@H]3O[C@@H](N4C=NC5=C4N=CN=C5N)[C@H](OP(=O)([O-])[O-])[C@@H]3O)[C@@H](O)[C@H]2O)=C1
EC numbers: 1.1.1.-

The same reaction in each source database:
- ModelSEED rxn37178 (RXN-13103.c.metaexp.NADP_NADPH): NADP + furfuryl alcohol = NADPH + H+ + Furfural
